Thermodynamics of the reactions of 3-hydroxyisobutyrate dehydrogenase (EC 1.1.1.31), NIST TECRDB

3-hydroxy-2-methylpropanoate(aq) + NAD(aq) = 2-methyl-3-oxopropanoate(aq) + NADH(aq)
  Robinson W.G.; Coon M.J.; J. Biol. Chem.; 225 511 (1957). Method: spectrophotometry. Buffer: Tris (0.017 mol dm-3).
  - K' 0.12, T 298.15 K, pH 10, rating B
  - K' 0.036, T 298.15 K, pH 9, rating B
  - K' 0.0031, T 298.15 K, pH 8, rating B